Reaction class: C1b-C1b:O1a+*-*+X:C1c-C1c
KEGG reaction class RC02005 (atom-type changes at the reaction centre, the different atoms and the matched atoms)

Substrate-product pairs:
  1-Chloro-2,2-bis(4'-chlorophenyl)ethane / 2,2-Bis(4'-chlorophenyl)ethanol

Reactions:
  1-Chloro-2,2-bis(4'-chlorophenyl)ethane + H2O <=> 2,2-Bis(4'-chlorophenyl)ethanol + Hydrochloric acid (R05477)
